Organism: Lactobacillus reuteri JCM 1112
Source: RegPrecise 3
Regulator type: Transcription factor
Regulation mode: repressor
Size: 1 genes in 1 operons
Method: comparative genomics reconstruction; positions are relative to the first gene's start codon

Regulated operons:
- mntH. Site: TTTTTATGTTACCCTAACAA at -89 (score 4.8). Genes: mntH (LAR_1743): Manganese transport protein MntH.

Regulon: MntR regulon
Biological process: Manganese homeostasis
Effector: Manganese ion, (Mn2+)
Regulator family: DtxR
Regulator locus tag: LAR_1415
Regulog: MntR - Lactobacillaceae
